Increased, cyclic adenosine monophosphate leads to Hyperphosphorylation of ryanodine receptor (RyR2)
Key event relationship 3446, AOP-Wiki
Upstream event: Increased, cyclic adenosine monophosphate
Downstream event: Hyperphosphorylation of ryanodine receptor (RyR2)

Part of:
- Phosphodiesterase inhibition leading to heart failure (AOP 558)